MNXR174490: tentoxilysin

Reaction: synaptobrevin (MNXM21949) + H2O (WATER) = Peptide-Group (MNXM588970)
Not balanced or not checked.
Compounds:
- synaptobrevin (MNXM21949; seedM:cpd28541)
- H2O (WATER; mnx:WATER), H2O, charge 0, SMILES [H]O[H]
- Peptide-Group (MNXM588970; seedM:cpd27838)
EC numbers: 3.4.24.68 (tentoxilysin)

The same reaction in each source database:
- ModelSEED rxn18154 (tentoxilysin; 3.4.24.68-RXN.c; tetanus neurotoxin): H2O + synaptobrevin = Peptide-Group
